Increased Muscarinic Acetylcholine Receptors leads to Altered, Action Potential
Key event relationship 3431, AOP-Wiki
Upstream event: Increased Muscarinic Acetylcholine Receptors
Downstream event: Altered, Action Potential

Part of:
- Inhibition of acetylcholinesterase (AChE) leading to arrhythmias (AOP 559)